NrdR regulon
Pasteurella multocida subsp. multocida str. Pm70, RegPrecise 3

Biological process: Deoxyribonucleotide biosynthesis
Effector: Deoxyribonucleotides
Regulator family: NrdR
Regulator locus tag: PM0750
Regulog: NrdR - Pasteurellales
Regulator type: Transcription factor
Regulation mode: repressor
Size: 3 genes in 2 operons
Method: comparative genomics reconstruction; positions are relative to the first gene's start codon

Regulated operons:
- nrdD-nrdG. Sites: ACACTATATCTTGTGG at -87 (score 5.5); TAACTATATATAGTAT at -56 (score 5.2). Genes: nrdD (PM0940): Ribonucleotide reductase of class III (anaerobic), large subunit (EC 1.17.4.2); nrdG (PM0941): Ribonucleotide reductase of class III (anaerobic), activating protein (EC 1.97.1.4).
- nrdA. Sites: GCACATTATCTTGTAT at -75 (score 4.6); ACACAATATCTTGTGT at -44 (score 5.6). Genes: nrdA (PM0717): Ribonucleotide reductase of class Ia (aerobic), alpha subunit (EC 1.17.4.1).
